Organism: Homo sapiens
Source: DisGeNet, disease

Members (3):
- DYNC1H1, NAIP, SMN1

Category: Muscular atrophy, spinal, infantile chronic form